leukotriene B3
Rattus norvegicus, Comparative Toxicogenomics Database, MeSH C045722

Effects on cell and tissue processes:
- [[Tetrachlorodibenzodioxin results in increased arachidonic acid metabolic process] which results in increased leukotriene metabolic process] which results in increased abundance of leukotriene B3, in Liver (PMID 32387183)
